# Trimetazidine hydrochloride (JP18)
KEGG drug D01606
Also called: Kyurinett (TN)

Properties
- Formula: C14H22N2O3. 2HCl
- Exact mass: 338.1164
- Mol weight: 339.25

Efficacy
- Vasodilator (coronary)

Classification
- Anatomical Therapeutic Chemical (ATC) classification > C CARDIOVASCULAR SYSTEM > C01 CARDIAC THERAPY > C01E OTHER CARDIAC PREPARATIONS > C01EB Other cardiac preparations > C01EB15 Trimetazidine
- Therapeutic category of drugs in Japan > 2  Agents affecting individual organs > 21  Cardiovascular agents > 217  Vasodilators > 2171  Coronary dilators
- Drugs listed in the Japanese Pharmacopoeia > Chemicals

Comment
- Therapeutic category: 2171
- ATC code: C01EB15
- Chemical structure group: DG00244
- Product (DG00244): D01606<JP>

Cross-references
- CAS: 13171-25-0
- PubChem: 7848669
- ChEBI: 32262
- LigandBox: D01606
- NIKKAJI: J246.946D
